Complex: Fras1-Frem1-Frem2 complex
Organism: Mammalia
Source: CORUM 5.0

Subunits:
FREM1
FREM2
Fras1